Caption: Potential “Ca. Atribacteria” physiology based on metagenomes and transcriptomes. The figure is based on the known interlinking of energy metabolism pathways for (homo)acetogenic bacteria () and BMC metabolic functions (), as well as the function of the FstZ ring and divisome (). Colored dots correspond to the successive enzymatic steps (as listed in ), e.g., fermentation corresponds to glycolysis (11 dots) and lactate fermentation (3 dots). Actively expressed genes encoding the divisome complex (i.e., FtsAEKQWZ) are indicated at the top right. nPPP, nonoxidative pentose phosphate pathway; SLP, substrate-level phosphorylation; DERA, 2-deoxy-d-ribose 5-phosphate aldolase; ALDH, aldehyde dehydrogenase; ADH, alcohol dehydrogenase; FBEB, flavin-based electron bifurcation; FHL, formate hydrogen lyase; WLP, Wood-Ljungdahl pathway.
Paper: Atribacteria Reproducing over Millions of Years in the Atlantic Abyssal Subseafloor. Aurèle Vuillemin, et al. mBio. 2020 Sep-Oct;11(5):e01937-20. PMC7542362, F5
Pathway figure: Potential “Ca. Atribacteria” physiology based on metagenomes and transcriptomes.
